L-proline biosynthesis in Streptococcus pneumoniae (strain ATCC 700669 / Spain 23F-1)

Class: Amino-acid biosynthesis

Sub-pathway: L-glutamate 5-semialdehyde from L-glutamate
Step 1 of 2: Glutamate 5-kinase, gene proB (SPN23F08540), UniProt B8ZP34, EC 2.7.2.11
  L-glutamate + ATP = L-glutamyl 5-phosphate + ADP [RHEA:14877]
  Location: Cytoplasm
  Evidence for the pathway: by sequence model
Step 2 of 2: Gamma-glutamyl phosphate reductase, gene proA (SPN23F08550), UniProt B8ZP35, EC 1.2.1.41
  L-glutamate 5-semialdehyde + phosphate + NADP(+) = L-glutamyl 5-phosphate + NADPH + H(+) [RHEA:19541]
  Location: Cytoplasm
  Evidence for the pathway: by sequence model
